Steroid biosynthesis in Sungouiella intermedia
Subsystem of sintGEM, a genome-scale metabolic model of Sungouiella intermedia. It holds 113 reactions and 22 genes.

1. acyl-CoA:sterol acyltransferase (oleoyl-CoA:episterol), ER membrane, EC 2.3.1.26
   oleoyl-CoA + episterol ⇌ CoA + episteryl oleate  (endoplasmic reticulum membrane)
   Genes: YNR019W
   Evidence: PMID 10672016

2. acyl-CoA:sterol acyltransferase (oleoyl-CoA:ergosterol), ER membrane, EC 2.3.1.26
   oleoyl-CoA + ergosterol ⇌ CoA + ergosteryl oleate  (endoplasmic reticulum membrane)
   Genes: YNR019W
   Evidence: PMID 10672016
   MetaNetX MNXR119161

3. acyl-CoA:sterol acyltransferase (oleoyl-CoA:fecosterol), ER membrane, EC 2.3.1.26
   oleoyl-CoA + fecosterol ⇌ CoA + fecosteryl oleate  (endoplasmic reticulum membrane)
   Genes: YNR019W
   Evidence: PMID 10672016

4. acyl-CoA:sterol acyltransferase (oleoyl-CoA:lanosterol), ER membrane, EC 2.3.1.26
   oleoyl-CoA + lanosterol ⇌ CoA + lanosteryl oleate  (endoplasmic reticulum membrane)
   Genes: YNR019W
   Evidence: PMID 10672016
   MetaNetX MNXR119159

5. acyl-CoA:sterol acyltransferase (oleoyl-CoA:zymosterol), ER membrane, EC 2.3.1.26
   oleoyl-CoA + zymosterol ⇌ CoA + zymosteryl oleate  (endoplasmic reticulum membrane)
   Genes: YNR019W
   Evidence: PMID 10672016

6. acyl-CoA:sterol acyltransferase (palmitoleoyl-CoA:episterol), ER membrane, EC 2.3.1.26
   palmitoleoyl-CoA(4-) + episterol ⇌ CoA + episteryl palmitoleate  (endoplasmic reticulum membrane)
   Genes: YNR019W
   Evidence: PMID 10672016

7. acyl-CoA:sterol acyltransferase (palmitoleoyl-CoA:ergosterol), ER membrane, EC 2.3.1.26
   palmitoleoyl-CoA(4-) + ergosterol ⇌ CoA + ergosteryl palmitoleate  (endoplasmic reticulum membrane)
   Genes: YNR019W
   Evidence: PMID 10672016

8. acyl-CoA:sterol acyltransferase (palmitoleoyl-CoA:fecosterol), ER membrane, EC 2.3.1.26
   palmitoleoyl-CoA(4-) + fecosterol ⇌ CoA + fecosteryl palmitoleate  (endoplasmic reticulum membrane)
   Genes: YNR019W
   Evidence: PMID 10672016

9. acyl-CoA:sterol acyltransferase (palmitoleoyl-CoA:lanosterol), ER membrane, EC 2.3.1.26
   palmitoleoyl-CoA(4-) + lanosterol ⇌ CoA + lanosteryl palmitoleate  (endoplasmic reticulum membrane)
   Genes: YNR019W
   Evidence: PMID 10672016

10. acyl-CoA:sterol acyltransferase (palmitoleoyl-CoA:zymosterol), ER membrane, EC 2.3.1.26
   palmitoleoyl-CoA(4-) + zymosterol ⇌ CoA + zymosteryl palmitoleate  (endoplasmic reticulum membrane)
   Genes: YNR019W
   Evidence: PMID 10672016

11. C-s24 sterol reductase, EC 1.3.1.71
   ergosta-5,7,22,24(28)-tetraen-3beta-ol + H+ + NADPH → ergosterol + NADP(+)  (endoplasmic reticulum)
   Genes: YGL012W
   KEGG R05641; MetaNetX MNXR96407

12. lanosterol synthase, EC 5.4.99.7
   (S)-2,3-epoxysqualene → lanosterol  (cytoplasm)
   Genes: YHR072W
   KEGG R03199; MetaNetX MNXR101117

13. cytochrome P450 lanosterol 14-alpha-demethylase (NADP), EC 1.14.13.70, 1.6.2.4
   2 H+ + lanosterol + 3 NADPH + 3 oxygen → 4,4-dimethyl-5alpha-cholesta-8,14,24-trien-3beta-ol + formate + 4 H2O + 3 NADP(+)  (cytoplasm)
   Genes: YHR007C and YHR042W
   Evidence: PMID 10622712
   KEGG R05640; MetaNetX MNXR109729

14. C-14 sterol reductase, EC 1.3.1.70
   4,4-dimethyl-5alpha-cholesta-8,14,24-trien-3beta-ol + H+ + NADPH → 14-demethyllanosterol + NADP(+)  (cytoplasm)
   Genes: YNL280C
   KEGG R05639; MetaNetX MNXR109728

15. C-4 sterol methyl oxidase (4,4-dimethylzymosterol), EC 1.14.13.72
   14-demethyllanosterol + 3 H+ + 3 NADPH + 3 oxygen → 4beta-methylzymosterol-4alpha-carboxylic acid + 4 H2O + 3 NADP(+)  (cytoplasm)
   Genes: YGR060W or YGR060W
   KEGG R07509; MetaNetX MNXR111130

16. C-3 sterol dehydrogenase (4-methylzymosterol), EC 1.1.1.170
   4beta-methylzymosterol-4alpha-carboxylic acid + NAD → 3-dehydro-4-methylzymosterol + CO2 + H+ + NADH  (cytoplasm)
   Genes: YGL001C
   MetaNetX MNXR128630

17. C-3 sterol keto reductase (4-methylzymosterol), EC 1.1.1.270
   3-dehydro-4-methylzymosterol + H+ + NADPH → 4alpha-methylzymosterol + NADP(+)  (cytoplasm)
   Genes: YLR100W
   KEGG R07495; MetaNetX MNXR111123

18. C-4 methyl sterol oxidase, EC 1.14.13.72
   4alpha-methylzymosterol + H+ + NADPH + oxygen → H2O + NADP(+) + zymosterol intermediate 1a  (cytoplasm)
   Genes: YGR060W or YGR060W
   MetaNetX MNXR128521

19. C-3 sterol dehydrogenase, EC 1.1.1.170
   NADP(+) + zymosterol intermediate 1c → CO2 + H+ + NADPH + zymosterol intermediate 2  (cytoplasm)
   Genes: YGL001C
   Evidence: PMID 22194828

20. C-3 sterol keto reductase (zymosterol), EC 1.1.1.270
   H+ + NADPH + zymosterol intermediate 2 → NADP(+) + zymosterol  (cytoplasm)
   Genes: YLR100W
   MetaNetX MNXR123719

21. S-adenosyl-methionine delta-24-sterol-c-methyltransferase, EC 2.1.1.41
   S-adenosyl-L-methionine + zymosterol → fecosterol + H+ + S-adenosyl-L-homocysteine  (cytoplasm)
   Genes: YML008C
   KEGG R04427; MetaNetX MNXR104270

22. C-8 sterol isomerase, EC 5.-.-.-
   fecosterol → episterol  (cytoplasm)
   Genes: YMR202W
   KEGG R07497; MetaNetX MNXR96432

23. C-5 sterol desaturase, EC 1.14.19.20
   episterol + H+ + NADPH + oxygen → ergosta-5,7,24(28)-trien-3beta-ol + 2 H2O + NADP(+)  (cytoplasm)
   Genes: YLR056W
   MetaNetX MNXR126641

24. C-22 sterol desaturase (NADP), EC 1.14.19.41
   ergosta-5,7,24(28)-trien-3beta-ol + H+ + NADPH + oxygen → ergosta-5,7,22,24(28)-tetraen-3beta-ol + 2 H2O + NADP(+)  (cytoplasm)
   Genes: YMR015C
   MetaNetX MNXR123636

25. C-4 methyl sterol oxidase, EC 1.14.13.72
   H+ + NADPH + oxygen + zymosterol intermediate 1a → 2 H2O + NADP(+) + zymosterol intermediate 1b  (cytoplasm)
   Genes: YGR060W or YGR060W
   MetaNetX MNXR128522

26. C-4 methyl sterol oxidase, EC 1.14.13.72
   H+ + NADPH + oxygen + zymosterol intermediate 1b → H2O + NADP(+) + zymosterol intermediate 1c  (cytoplasm)
   Genes: YGR060W or YGR060W
   Evidence: PMID 22194828

27. squalene synthase, EC 2.5.1.21
   2 farnesyl diphosphate + H+ + NADPH → 2 diphosphate + NADP(+) + squalene  (cytoplasm)
   Genes: YHR190W
   KEGG R06223; MetaNetX MNXR104529

28. 1-acyl-sn-glycerol-3-phosphate acyltransferase (1-16:0, 2-18:1), lipid particle, EC 2.3.1.51, 3.1.1.3
   oleoyl-CoA + 1-acyl-sn-glycerol 3-phosphate (16:0) → CoA + phosphatidate (1-16:0, 2-18:1)  (lipid particle)
   Genes: YDL052C or YKR089C
   Evidence: PMID 22345606

29. 1-acyl-sn-glycerol-3-phosphate acyltransferase (1-16:1, 2-18:1), lipid particle, EC 2.3.1.51, 3.1.1.3
   oleoyl-CoA + 1-acyl-sn-glycerol 3-phosphate (16:1) → CoA + phosphatidate (1-16:1, 2-18:1)  (lipid particle)
   Genes: YDL052C or YKR089C
   Evidence: PMID 22345606

30. 1-acyl-sn-glycerol-3-phosphate acyltransferase (1-18:0, 2-18:1), lipid particle, EC 2.3.1.51, 3.1.1.3
   oleoyl-CoA + 1-acyl-sn-glycerol 3-phosphate (18:0) → CoA + phosphatidate (1-18:0, 2-18:1)  (lipid particle)
   Genes: YDL052C or YKR089C
   Evidence: PMID 22345606

31. 1-acyl-sn-glycerol-3-phosphate acyltransferase (1-18:1, 2-18:1), lipid particle, EC 2.3.1.51, 3.1.1.3
   oleoyl-CoA + 1-acyl-sn-glycerol 3-phosphate (18:1) → CoA + phosphatidate (1-18:1, 2-18:1)  (lipid particle)
   Genes: YDL052C or YKR089C
   Evidence: PMID 22345606

32. diacylglycerol acyltransferase (1-16:0, 2-16:1, 3-16:0), ER membrane, EC 2.3.1.20, 2.3.1.22, 2.3.1.26
   palmitoyl-CoA + diglyceride (1-16:0, 2-16:1) → CoA + triglyceride (1-16:0, 2-16:1, 3-16:0)  (endoplasmic reticulum membrane)
   Genes: YNR019W or YOR245C
   Evidence: PMID 22345606

33. diacylglycerol acyltransferase (1-16:0, 2-18:1, 3-16:0), ER membrane, EC 2.3.1.20, 2.3.1.22, 2.3.1.26
   palmitoyl-CoA + diglyceride (1-16:0, 2-18:1) → CoA + triglyceride (1-16:0, 2-18:1, 3-16:0)  (endoplasmic reticulum membrane)
   Genes: YNR019W or YOR245C
   Evidence: PMID 22345606

34. diacylglycerol acyltransferase (1-16:1, 2-16:1, 3-16:0), ER membrane, EC 2.3.1.20, 2.3.1.22, 2.3.1.26
   palmitoyl-CoA + diglyceride (1-16:1, 2-16:1) → CoA + triglyceride (1-16:1, 2-16:1, 3-16:0)  (endoplasmic reticulum membrane)
   Genes: YNR019W or YOR245C
   Evidence: PMID 22345606

35. diacylglycerol acyltransferase (1-16:1, 2-18:1, 3-16:0), ER membrane, EC 2.3.1.20, 2.3.1.22, 2.3.1.26
   palmitoyl-CoA + diglyceride (1-16:1, 2-18:1) → CoA + triglyceride (1-16:1, 2-18:1, 3-16:0)  (endoplasmic reticulum membrane)
   Genes: YNR019W or YOR245C
   Evidence: PMID 22345606

36. diacylglycerol acyltransferase (1-18:0, 2-16:1, 3-16:0), ER membrane, EC 2.3.1.20, 2.3.1.22, 2.3.1.26
   palmitoyl-CoA + diglyceride (1-18:0, 2-16:1) → CoA + triglyceride (1-18:0, 2-16:1, 3-16:0)  (endoplasmic reticulum membrane)
   Genes: YNR019W or YOR245C
   Evidence: PMID 22345606

37. diacylglycerol acyltransferase (1-18:0, 2-18:1, 3-16:0), ER membrane, EC 2.3.1.20, 2.3.1.22, 2.3.1.26
   palmitoyl-CoA + diglyceride (1-18:0, 2-18:1) → CoA + triglyceride (1-18:0, 2-18:1, 3-16:0)  (endoplasmic reticulum membrane)
   Genes: YNR019W or YOR245C
   Evidence: PMID 22345606

38. diacylglycerol acyltransferase (1-18:1, 2-16:1, 3-16:0), ER membrane, EC 2.3.1.20, 2.3.1.22, 2.3.1.26
   palmitoyl-CoA + diglyceride (1-18:1, 2-16:1) → CoA + triglyceride (1-18:1, 2-16:1, 3-16:0)  (endoplasmic reticulum membrane)
   Genes: YNR019W or YOR245C
   Evidence: PMID 22345606

39. diacylglycerol acyltransferase (1-18:1, 2-18:1, 3-16:0), ER membrane, EC 2.3.1.20, 2.3.1.22, 2.3.1.26
   palmitoyl-CoA + diglyceride (1-18:1, 2-18:1) → CoA + triglyceride (1-18:1, 2-18:1, 3-16:0)  (endoplasmic reticulum membrane)
   Genes: YNR019W or YOR245C
   Evidence: PMID 22345606

40. diacylglycerol acyltransferase (1-16:0, 2-16:1, 3-16:1), ER membrane, EC 2.3.1.20, 2.3.1.22, 2.3.1.26
   palmitoleoyl-CoA(4-) + diglyceride (1-16:0, 2-16:1) → CoA + triglyceride (1-16:0, 2-16:1, 3-16:1)  (endoplasmic reticulum membrane)
   Genes: YNR019W or YOR245C
   Evidence: PMID 22345606

41. diacylglycerol acyltransferase (1-16:0, 2-18:1, 3-16:1), ER membrane, EC 2.3.1.20, 2.3.1.22, 2.3.1.26
   palmitoleoyl-CoA(4-) + diglyceride (1-16:0, 2-18:1) → CoA + triglyceride (1-16:0, 2-18:1, 3-16:1)  (endoplasmic reticulum membrane)
   Genes: YNR019W or YOR245C
   Evidence: PMID 22345606

42. diacylglycerol acyltransferase (1-16:1, 2-16:1, 3-16:1), ER membrane, EC 2.3.1.20, 2.3.1.22, 2.3.1.26
   palmitoleoyl-CoA(4-) + diglyceride (1-16:1, 2-16:1) → CoA + triglyceride (1-16:1, 2-16:1, 3-16:1)  (endoplasmic reticulum membrane)
   Genes: YNR019W or YOR245C
   Evidence: PMID 22345606

43. diacylglycerol acyltransferase (1-16:1, 2-18:1, 3-16:1), ER membrane, EC 2.3.1.20, 2.3.1.22, 2.3.1.26
   palmitoleoyl-CoA(4-) + diglyceride (1-16:1, 2-18:1) → CoA + triglyceride (1-16:1, 2-18:1, 3-16:1)  (endoplasmic reticulum membrane)
   Genes: YNR019W or YOR245C
   Evidence: PMID 22345606

44. diacylglycerol acyltransferase (1-18:0, 2-16:1, 3-16:1), ER membrane, EC 2.3.1.20, 2.3.1.22, 2.3.1.26
   palmitoleoyl-CoA(4-) + diglyceride (1-18:0, 2-16:1) → CoA + triglyceride (1-18:0, 2-16:1, 3-16:1)  (endoplasmic reticulum membrane)
   Genes: YNR019W or YOR245C
   Evidence: PMID 22345606

45. diacylglycerol acyltransferase (1-18:0, 2-18:1, 3-16:1), ER membrane, EC 2.3.1.20, 2.3.1.22, 2.3.1.26
   palmitoleoyl-CoA(4-) + diglyceride (1-18:0, 2-18:1) → CoA + triglyceride (1-18:0, 2-18:1, 3-16:1)  (endoplasmic reticulum membrane)
   Genes: YNR019W or YOR245C
   Evidence: PMID 22345606

46. diacylglycerol acyltransferase (1-18:1, 2-16:1, 3-16:1), ER membrane, EC 2.3.1.20, 2.3.1.22, 2.3.1.26
   palmitoleoyl-CoA(4-) + diglyceride (1-18:1, 2-16:1) → CoA + triglyceride (1-18:1, 2-16:1, 3-16:1)  (endoplasmic reticulum membrane)
   Genes: YNR019W or YOR245C
   Evidence: PMID 22345606

47. diacylglycerol acyltransferase (1-18:1, 2-18:1, 3-16:1), ER membrane, EC 2.3.1.20, 2.3.1.22, 2.3.1.26
   palmitoleoyl-CoA(4-) + diglyceride (1-18:1, 2-18:1) → CoA + triglyceride (1-18:1, 2-18:1, 3-16:1)  (endoplasmic reticulum membrane)
   Genes: YNR019W or YOR245C
   Evidence: PMID 22345606

48. diacylglycerol acyltransferase (1-16:0, 2-16:1, 3-18:0), ER membrane, EC 2.3.1.20, 2.3.1.22, 2.3.1.26
   stearoyl-CoA + diglyceride (1-16:0, 2-16:1) → CoA + triglyceride (1-16:0, 2-16:1, 3-18:0)  (endoplasmic reticulum membrane)
   Genes: YNR019W or YOR245C
   Evidence: PMID 22345606

49. diacylglycerol acyltransferase (1-16:0, 2-18:1, 3-18:0), ER membrane, EC 2.3.1.20, 2.3.1.22, 2.3.1.26
   stearoyl-CoA + diglyceride (1-16:0, 2-18:1) → CoA + triglyceride (1-16:0, 2-18:1, 3-18:0)  (endoplasmic reticulum membrane)
   Genes: YNR019W or YOR245C
   Evidence: PMID 22345606

50. diacylglycerol acyltransferase (1-16:1, 2-16:1, 3-18:0), ER membrane, EC 2.3.1.20, 2.3.1.22, 2.3.1.26
   stearoyl-CoA + diglyceride (1-16:1, 2-16:1) → CoA + triglyceride (1-16:1, 2-16:1, 3-18:0)  (endoplasmic reticulum membrane)
   Genes: YNR019W or YOR245C
   Evidence: PMID 22345606

51. diacylglycerol acyltransferase (1-16:1, 2-18:1, 3-18:0), ER membrane, EC 2.3.1.20, 2.3.1.22, 2.3.1.26
   stearoyl-CoA + diglyceride (1-16:1, 2-18:1) → CoA + triglyceride (1-16:1, 2-18:1, 3-18:0)  (endoplasmic reticulum membrane)
   Genes: YNR019W or YOR245C
   Evidence: PMID 22345606

52. diacylglycerol acyltransferase (1-18:0, 2-16:1, 3-18:0), ER membrane, EC 2.3.1.20, 2.3.1.22, 2.3.1.26
   stearoyl-CoA + diglyceride (1-18:0, 2-16:1) → CoA + triglyceride (1-18:0, 2-16:1, 3-18:0)  (endoplasmic reticulum membrane)
   Genes: YNR019W or YOR245C
   Evidence: PMID 22345606

53. diacylglycerol acyltransferase (1-18:0, 2-18:1, 3-18:0), ER membrane, EC 2.3.1.20, 2.3.1.22, 2.3.1.26
   stearoyl-CoA + diglyceride (1-18:0, 2-18:1) → CoA + triglyceride (1-18:0, 2-18:1, 3-18:0)  (endoplasmic reticulum membrane)
   Genes: YNR019W or YOR245C
   Evidence: PMID 22345606

54. diacylglycerol acyltransferase (1-18:1, 2-16:1, 3-18:0), ER membrane, EC 2.3.1.20, 2.3.1.22, 2.3.1.26
   stearoyl-CoA + diglyceride (1-18:1, 2-16:1) → CoA + triglyceride (1-18:1, 2-16:1, 3-18:0)  (endoplasmic reticulum membrane)
   Genes: YNR019W or YOR245C
   Evidence: PMID 22345606

55. diacylglycerol acyltransferase (1-18:1, 2-18:1, 3-18:0), ER membrane, EC 2.3.1.20, 2.3.1.22, 2.3.1.26
   stearoyl-CoA + diglyceride (1-18:1, 2-18:1) → CoA + triglyceride (1-18:1, 2-18:1, 3-18:0)  (endoplasmic reticulum membrane)
   Genes: YNR019W or YOR245C
   Evidence: PMID 22345606

56. diacylglycerol acyltransferase (1-16:0, 2-16:1, 3-18:1), ER membrane, EC 2.3.1.20, 2.3.1.22, 2.3.1.26
   oleoyl-CoA + diglyceride (1-16:0, 2-16:1) → CoA + triglyceride (1-16:0, 2-16:1, 3-18:1)  (endoplasmic reticulum membrane)
   Genes: YNR019W or YOR245C
   Evidence: PMID 22345606

57. diacylglycerol acyltransferase (1-16:0, 2-18:1, 3-18:1), ER membrane, EC 2.3.1.20, 2.3.1.22, 2.3.1.26
   oleoyl-CoA + diglyceride (1-16:0, 2-18:1) → CoA + triglyceride (1-16:0, 2-18:1, 3-18:1)  (endoplasmic reticulum membrane)
   Genes: YNR019W or YOR245C
   Evidence: PMID 22345606

58. diacylglycerol acyltransferase (1-16:1, 2-16:1, 3-18:1), ER membrane, EC 2.3.1.20, 2.3.1.22, 2.3.1.26
   oleoyl-CoA + diglyceride (1-16:1, 2-16:1) → CoA + triglyceride (1-16:1, 2-16:1, 3-18:1)  (endoplasmic reticulum membrane)
   Genes: YNR019W or YOR245C
   Evidence: PMID 22345606

59. diacylglycerol acyltransferase (1-16:1, 2-18:1, 3-18:1), ER membrane, EC 2.3.1.20, 2.3.1.22, 2.3.1.26
   oleoyl-CoA + diglyceride (1-16:1, 2-18:1) → CoA + triglyceride (1-16:1, 2-18:1, 3-18:1)  (endoplasmic reticulum membrane)
   Genes: YNR019W or YOR245C
   Evidence: PMID 22345606

60. diacylglycerol acyltransferase (1-18:0, 2-16:1, 3-18:1), ER membrane, EC 2.3.1.20, 2.3.1.22, 2.3.1.26
   oleoyl-CoA + diglyceride (1-18:0, 2-16:1) → CoA + triglyceride (1-18:0, 2-16:1, 3-18:1)  (endoplasmic reticulum membrane)
   Genes: YNR019W or YOR245C
   Evidence: PMID 22345606

61. diacylglycerol acyltransferase (1-18:0, 2-18:1, 3-18:1), ER membrane, EC 2.3.1.20, 2.3.1.22, 2.3.1.26
   oleoyl-CoA + diglyceride (1-18:0, 2-18:1) → CoA + triglyceride (1-18:0, 2-18:1, 3-18:1)  (endoplasmic reticulum membrane)
   Genes: YNR019W or YOR245C
   Evidence: PMID 22345606

62. diacylglycerol acyltransferase (1-18:1, 2-16:1, 3-18:1), ER membrane, EC 2.3.1.20, 2.3.1.22, 2.3.1.26
   oleoyl-CoA + diglyceride (1-18:1, 2-16:1) → CoA + triglyceride (1-18:1, 2-16:1, 3-18:1)  (endoplasmic reticulum membrane)
   Genes: YNR019W or YOR245C
   Evidence: PMID 22345606

63. diacylglycerol acyltransferase (1-18:1, 2-18:1, 3-18:1), ER membrane, EC 2.3.1.20, 2.3.1.22, 2.3.1.26
   oleoyl-CoA + diglyceride (1-18:1, 2-18:1) → CoA + triglyceride (1-18:1, 2-18:1, 3-18:1)  (endoplasmic reticulum membrane)
   Genes: YNR019W or YOR245C
   Evidence: PMID 22345606

64. ergosteryl ester hydrolase (16:1), lipid particle, EC 3.1.1.13
   ergosteryl palmitoleate + H2O → ergosterol + H+ + palmitoleate  (lipid particle)
   Genes: YKL140W or YLL012W
   Evidence: PMID 16835446, 14640980

65. ergosteryl ester hydrolase (18:1), lipid particle, EC 3.1.1.13
   H2O + ergosteryl oleate → ergosterol + H+ + oleate  (lipid particle)
   Genes: YKL140W or YLL012W
   Evidence: PMID 16835446, 14640980
   MetaNetX MNXR119162

66. TAG lipase (1-16:0, 2-16:1, 3-16:0), lipid particle, EC 3.1.1.-, 3.1.1.3
   triglyceride (1-16:0, 2-16:1, 3-16:0) + H2O → H+ + palmitate + diglyceride (1-16:0, 2-16:1)  (lipid particle)
   Genes: YBR204C or YKR089C or YMR313C or YCR068W
   Evidence: PMID 22345606

67. TAG lipase (1-16:0, 2-16:1, 3-16:1), lipid particle, EC 3.1.1.-, 3.1.1.3
   triglyceride (1-16:0, 2-16:1, 3-16:1) + H2O → H+ + palmitoleate + diglyceride (1-16:0, 2-16:1)  (lipid particle)
   Genes: YBR204C or YKR089C or YMR313C
   Evidence: PMID 22345606

68. TAG lipase (1-16:0, 2-16:1, 3-18:0), lipid particle, EC 3.1.1.-, 3.1.1.3
   triglyceride (1-16:0, 2-16:1, 3-18:0) + H2O → H+ + stearate + diglyceride (1-16:0, 2-16:1)  (lipid particle)
   Genes: YBR204C or YKR089C or YMR313C
   Evidence: PMID 22345606

69. TAG lipase (1-16:0, 2-16:1, 3-18:1), lipid particle, EC 3.1.1.-, 3.1.1.3
   triglyceride (1-16:0, 2-16:1, 3-18:1) + H2O → H+ + oleate + diglyceride (1-16:0, 2-16:1)  (lipid particle)
   Genes: YBR204C or YKR089C or YMR313C
   Evidence: PMID 22345606

70. TAG lipase (1-16:1, 2-16:1, 3-16:0), lipid particle, EC 3.1.1.-, 3.1.1.3
   triglyceride (1-16:1, 2-16:1, 3-16:0) + H2O → H+ + palmitate + diglyceride (1-16:1, 2-16:1)  (lipid particle)
   Genes: YBR204C or YKR089C or YMR313C
   Evidence: PMID 22345606

71. TAG lipase (1-16:1, 2-16:1, 3-16:1), lipid particle, EC 3.1.1.-, 3.1.1.3
   triglyceride (1-16:1, 2-16:1, 3-16:1) + H2O → H+ + palmitoleate + diglyceride (1-16:1, 2-16:1)  (lipid particle)
   Genes: YBR204C or YKR089C or YMR313C
   Evidence: PMID 22345606

72. TAG lipase (1-16:1, 2-16:1, 3-18:0), lipid particle, EC 3.1.1.-, 3.1.1.3
   triglyceride (1-16:1, 2-16:1, 3-18:0) + H2O → H+ + stearate + diglyceride (1-16:1, 2-16:1)  (lipid particle)
   Genes: YBR204C or YKR089C or YMR313C
   Evidence: PMID 22345606

73. TAG lipase (1-16:1, 2-16:1, 3-18:1), lipid particle, EC 3.1.1.-, 3.1.1.3
   triglyceride (1-16:1, 2-16:1, 3-18:1) + H2O → H+ + oleate + diglyceride (1-16:1, 2-16:1)  (lipid particle)
   Genes: YBR204C or YKR089C or YMR313C
   Evidence: PMID 22345606

74. TAG lipase (1-18:0, 2-16:1, 3-16:0), lipid particle, EC 3.1.1.-, 3.1.1.3
   triglyceride (1-18:0, 2-16:1, 3-16:0) + H2O → H+ + palmitate + diglyceride (1-18:0, 2-16:1)  (lipid particle)
   Genes: YBR204C or YKR089C or YMR313C
   Evidence: PMID 22345606

75. TAG lipase (1-18:0, 2-16:1, 3-16:1), lipid particle, EC 3.1.1.-, 3.1.1.3
   triglyceride (1-18:0, 2-16:1, 3-16:1) + H2O → H+ + palmitoleate + diglyceride (1-18:0, 2-16:1)  (lipid particle)
   Genes: YBR204C or YKR089C or YMR313C
   Evidence: PMID 22345606

76. TAG lipase (1-18:0, 2-16:1, 3-18:0), lipid particle, EC 3.1.1.-, 3.1.1.3
   triglyceride (1-18:0, 2-16:1, 3-18:0) + H2O → H+ + stearate + diglyceride (1-18:0, 2-16:1)  (lipid particle)
   Genes: YBR204C or YKR089C or YMR313C
   Evidence: PMID 22345606

77. TAG lipase (1-18:0, 2-16:1, 3-18:1), lipid particle, EC 3.1.1.-, 3.1.1.3
   triglyceride (1-18:0, 2-16:1, 3-18:1) + H2O → H+ + oleate + diglyceride (1-18:0, 2-16:1)  (lipid particle)
   Genes: YBR204C or YKR089C or YMR313C
   Evidence: PMID 22345606

78. TAG lipase (1-18:1, 2-16:1, 3-16:0), lipid particle, EC 3.1.1.-, 3.1.1.3
   triglyceride (1-18:1, 2-16:1, 3-16:0) + H2O → H+ + palmitate + diglyceride (1-18:1, 2-16:1)  (lipid particle)
   Genes: YBR204C or YKR089C or YMR313C
   Evidence: PMID 22345606

79. TAG lipase (1-18:1, 2-16:1, 3-16:1), lipid particle, EC 3.1.1.-, 3.1.1.3
   triglyceride (1-18:1, 2-16:1, 3-16:1) + H2O → H+ + palmitoleate + diglyceride (1-18:1, 2-16:1)  (lipid particle)
   Genes: YBR204C or YKR089C or YMR313C
   Evidence: PMID 22345606

80. TAG lipase (1-18:1, 2-16:1, 3-18:0), lipid particle, EC 3.1.1.-, 3.1.1.3
   triglyceride (1-18:1, 2-16:1, 3-18:0) + H2O → H+ + stearate + diglyceride (1-18:1, 2-16:1)  (lipid particle)
   Genes: YBR204C or YKR089C or YMR313C
   Evidence: PMID 22345606

81. TAG lipase (1-18:1, 2-16:1, 3-18:1), lipid particle, EC 3.1.1.-, 3.1.1.3
   triglyceride (1-18:1, 2-16:1, 3-18:1) + H2O → H+ + oleate + diglyceride (1-18:1, 2-16:1)  (lipid particle)
   Genes: YBR204C or YKR089C or YMR313C
   Evidence: PMID 22345606

82. TAG lipase (1-16:0, 2-18:1, 3-16:0), lipid particle, EC 3.1.1.-, 3.1.1.3
   triglyceride (1-16:0, 2-18:1, 3-16:0) + H2O → H+ + palmitate + diglyceride (1-16:0, 2-18:1)  (lipid particle)
   Genes: YBR204C or YKR089C or YMR313C
   Evidence: PMID 22345606

83. TAG lipase (1-16:0, 2-18:1, 3-16:1), lipid particle, EC 3.1.1.-, 3.1.1.3
   triglyceride (1-16:0, 2-18:1, 3-16:1) + H2O → H+ + palmitoleate + diglyceride (1-16:0, 2-18:1)  (lipid particle)
   Genes: YBR204C or YKR089C or YMR313C
   Evidence: PMID 22345606

84. TAG lipase (1-16:0, 2-18:1, 3-18:0), lipid particle, EC 3.1.1.-, 3.1.1.3
   triglyceride (1-16:0, 2-18:1, 3-18:0) + H2O → H+ + stearate + diglyceride (1-16:0, 2-18:1)  (lipid particle)
   Genes: YBR204C or YKR089C or YMR313C
   Evidence: PMID 22345606

85. TAG lipase (1-16:0, 2-18:1, 3-18:1), lipid particle, EC 3.1.1.-, 3.1.1.3
   triglyceride (1-16:0, 2-18:1, 3-18:1) + H2O → H+ + oleate + diglyceride (1-16:0, 2-18:1)  (lipid particle)
   Genes: YBR204C or YKR089C or YMR313C
   Evidence: PMID 22345606

86. TAG lipase (1-16:1, 2-18:1, 3-16:0), lipid particle, EC 3.1.1.-, 3.1.1.3
   triglyceride (1-16:1, 2-18:1, 3-16:0) + H2O → H+ + palmitate + diglyceride (1-16:1, 2-18:1)  (lipid particle)
   Genes: YBR204C or YKR089C or YMR313C
   Evidence: PMID 22345606

87. TAG lipase (1-16:1, 2-18:1, 3-16:1), lipid particle, EC 3.1.1.-, 3.1.1.3
   triglyceride (1-16:1, 2-18:1, 3-16:1) + H2O → H+ + palmitoleate + diglyceride (1-16:1, 2-18:1)  (lipid particle)
   Genes: YBR204C or YKR089C or YMR313C
   Evidence: PMID 22345606

88. TAG lipase (1-16:1, 2-18:1, 3-18:0), lipid particle, EC 3.1.1.-, 3.1.1.3
   triglyceride (1-16:1, 2-18:1, 3-18:0) + H2O → H+ + stearate + diglyceride (1-16:1, 2-18:1)  (lipid particle)
   Genes: YBR204C or YKR089C or YMR313C
   Evidence: PMID 22345606

89. TAG lipase (1-16:1, 2-18:1, 3-18:1), lipid particle, EC 3.1.1.-, 3.1.1.3
   triglyceride (1-16:1, 2-18:1, 3-18:1) + H2O → H+ + oleate + diglyceride (1-16:1, 2-18:1)  (lipid particle)
   Genes: YBR204C or YKR089C or YMR313C
   Evidence: PMID 22345606

90. TAG lipase (1-18:0, 2-18:1, 3-16:0), lipid particle, EC 3.1.1.-, 3.1.1.3
   triglyceride (1-18:0, 2-18:1, 3-16:0) + H2O → H+ + palmitate + diglyceride (1-18:0, 2-18:1)  (lipid particle)
   Genes: YBR204C or YKR089C or YMR313C
   Evidence: PMID 22345606

91. TAG lipase (1-18:0, 2-18:1, 3-16:1), lipid particle, EC 3.1.1.-, 3.1.1.3
   triglyceride (1-18:0, 2-18:1, 3-16:1) + H2O → H+ + palmitoleate + diglyceride (1-18:0, 2-18:1)  (lipid particle)
   Genes: YBR204C or YKR089C or YMR313C
   Evidence: PMID 22345606

92. TAG lipase (1-18:0, 2-18:1, 3-18:0), lipid particle, EC 3.1.1.-, 3.1.1.3
   triglyceride (1-18:0, 2-18:1, 3-18:0) + H2O → H+ + stearate + diglyceride (1-18:0, 2-18:1)  (lipid particle)
   Genes: YBR204C or YKR089C or YMR313C
   Evidence: PMID 22345606

93. TAG lipase (1-18:0, 2-18:1, 3-18:1), lipid particle, EC 3.1.1.-, 3.1.1.3
   triglyceride (1-18:0, 2-18:1, 3-18:1) + H2O → H+ + oleate + diglyceride (1-18:0, 2-18:1)  (lipid particle)
   Genes: YBR204C or YKR089C or YMR313C
   Evidence: PMID 22345606

94. TAG lipase (1-18:1, 2-18:1, 3-16:0), lipid particle, EC 3.1.1.-, 3.1.1.3
   triglyceride (1-18:1, 2-18:1, 3-16:0) + H2O → H+ + palmitate + diglyceride (1-18:1, 2-18:1)  (lipid particle)
   Genes: YBR204C or YKR089C or YMR313C
   Evidence: PMID 22345606

95. TAG lipase (1-18:1, 2-18:1, 3-16:1), lipid particle, EC 3.1.1.-, 3.1.1.3
   triglyceride (1-18:1, 2-18:1, 3-16:1) + H2O → H+ + palmitoleate + diglyceride (1-18:1, 2-18:1)  (lipid particle)
   Genes: YBR204C or YKR089C or YMR313C
   Evidence: PMID 22345606

96. TAG lipase (1-18:1, 2-18:1, 3-18:0), lipid particle, EC 3.1.1.-, 3.1.1.3
   triglyceride (1-18:1, 2-18:1, 3-18:0) + H2O → H+ + stearate + diglyceride (1-18:1, 2-18:1)  (lipid particle)
   Genes: YBR204C or YKR089C or YMR313C
   Evidence: PMID 22345606

97. TAG lipase (1-18:1, 2-18:1, 3-18:1), lipid particle, EC 3.1.1.-, 3.1.1.3
   triglyceride (1-18:1, 2-18:1, 3-18:1) + H2O → H+ + oleate + diglyceride (1-18:1, 2-18:1)  (lipid particle)
   Genes: YBR204C or YKR089C or YMR313C
   Evidence: PMID 22345606

98. PC phospholipase A2 (1-16:0, 2-16:1), lipid particle, EC 3.1.1.3
   H2O + phosphatidylcholine (1-16:0, 2-16:1) → H+ + palmitoleate + 1-acylglycerophosphocholine (16:0)  (lipid particle)
   Genes: YKR089C
   Evidence: PMID 22345606

99. PC phospholipase A2 (1-16:1, 2-16:1), lipid particle, EC 3.1.1.3
   H2O + phosphatidylcholine (1-16:1, 2-16:1) → H+ + palmitoleate + 1-acylglycerophosphocholine (16:1)  (lipid particle)
   Genes: YKR089C
   Evidence: PMID 22345606

100. PC phospholipase A2 (1-18:0, 2-16:1), lipid particle, EC 3.1.1.3
   H2O + phosphatidylcholine (1-18:0, 2-16:1) → H+ + palmitoleate + 1-acylglycerophosphocholine (18:0)  (lipid particle)
   Genes: YKR089C
   Evidence: PMID 22345606

101. PC phospholipase A2 (1-18:1, 2-16:1), lipid particle, EC 3.1.1.3
   H2O + phosphatidylcholine (1-18:1, 2-16:1) → H+ + palmitoleate + 1-acylglycerophosphocholine (18:1)  (lipid particle)
   Genes: YKR089C
   Evidence: PMID 22345606

102. PC phospholipase A2 (1-16:0, 2-18:1), lipid particle, EC 3.1.1.3
   H2O + phosphatidylcholine (1-16:0, 2-18:1) → H+ + oleate + 1-acylglycerophosphocholine (16:0)  (lipid particle)
   Genes: YKR089C
   Evidence: PMID 22345606

103. PC phospholipase A2 (1-16:1, 2-18:1), lipid particle, EC 3.1.1.3
   H2O + phosphatidylcholine (1-16:1, 2-18:1) → H+ + oleate + 1-acylglycerophosphocholine (16:1)  (lipid particle)
   Genes: YKR089C
   Evidence: PMID 22345606

104. PC phospholipase A2 (1-18:0, 2-18:1), lipid particle, EC 3.1.1.3
   H2O + phosphatidylcholine (1-18:0, 2-18:1) → H+ + oleate + 1-acylglycerophosphocholine (18:0)  (lipid particle)
   Genes: YKR089C
   Evidence: PMID 22345606

105. PC phospholipase A2 (1-18:1, 2-18:1), lipid particle, EC 3.1.1.3
   H2O + phosphatidylcholine (1-18:1, 2-18:1) → H+ + oleate + 1-acylglycerophosphocholine (18:1)  (lipid particle)
   Genes: YKR089C
   Evidence: PMID 22345606

106. PE phospholipase A2 (1-16:0, 2-16:1), lipid particle, EC 3.1.1.3
   H2O + phosphatidylethanolamine (1-16:0, 2-16:1) → H+ + palmitoleate + 1-acylglycerophosphoethanolamine (16:0)  (lipid particle)
   Genes: YKR089C
   Evidence: PMID 22345606

107. PE phospholipase A2 (1-16:1, 2-16:1), lipid particle, EC 3.1.1.3
   H2O + phosphatidylethanolamine (1-16:1, 2-16:1) → H+ + palmitoleate + 1-acylglycerophosphoethanolamine (16:1)  (lipid particle)
   Genes: YKR089C
   Evidence: PMID 22345606

108. PE phospholipase A2 (1-18:0, 2-16:1), lipid particle, EC 3.1.1.3
   H2O + phosphatidylethanolamine (1-18:0, 2-16:1) → H+ + palmitoleate + 1-acylglycerophosphoethanolamine (18:0)  (lipid particle)
   Genes: YKR089C
   Evidence: PMID 22345606

109. PE phospholipase A2 (1-18:1, 2-16:1), lipid particle, EC 3.1.1.3
   H2O + phosphatidylethanolamine (1-18:1, 2-16:1) → H+ + palmitoleate + 1-acylglycerophosphoethanolamine (18:1)  (lipid particle)
   Genes: YKR089C
   Evidence: PMID 22345606

110. PE phospholipase A2 (1-16:0, 2-18:1), lipid particle, EC 3.1.1.3
   H2O + phosphatidylethanolamine (1-16:0, 2-18:1) → H+ + oleate + 1-acylglycerophosphoethanolamine (16:0)  (lipid particle)
   Genes: YKR089C
   Evidence: PMID 22345606

111. PE phospholipase A2 (1-16:1, 2-18:1), lipid particle, EC 3.1.1.3
   H2O + phosphatidylethanolamine (1-16:1, 2-18:1) → H+ + oleate + 1-acylglycerophosphoethanolamine (16:1)  (lipid particle)
   Genes: YKR089C
   Evidence: PMID 22345606

112. PE phospholipase A2 (1-18:0, 2-18:1), lipid particle, EC 3.1.1.3
   H2O + phosphatidylethanolamine (1-18:0, 2-18:1) → H+ + oleate + 1-acylglycerophosphoethanolamine (18:0)  (lipid particle)
   Genes: YKR089C
   Evidence: PMID 22345606

113. PE phospholipase A2 (1-18:1, 2-18:1), lipid particle, EC 3.1.1.3
   H2O + phosphatidylethanolamine (1-18:1, 2-18:1) → H+ + oleate + 1-acylglycerophosphoethanolamine (18:1)  (lipid particle)
   Genes: YKR089C
   Evidence: PMID 22345606